One subsystem of Richards2016 - Genome-scale metabolic reconstruction of Methanococcus maripaludis (iMR539) (BioModels BIOMD0000001099), a genome-scale metabolic model of Methanococcus maripaludis: 7 reactions and 11 genes.

1. UMP:pyrophosphate phosphoribosyltransferase, EC 2.4.2.9
   Uracil + PRPP -> PPi + UMP  (cytosol)
   Genes: MMP0680

2. (S)-Dihydroorotate amidohydrolase, EC 3.5.2.3
   H2O + S-Dihydroorotate <-> H+ + N-Carbamoyl-L-aspartate  (cytosol)
   Genes: MMP1009

3. Carbon-dioxide:L-glutamine amido-ligase (ADP-forming,, EC 6.3.5.5
   H2O + 2 ATP + H2CO3 + L-Glutamine -> H+ + Phosphate + 2 ADP + L-Glutamate + Carbamoylphosphate  (cytosol)
   Genes: MMP1589 and MMP1013

4. Carbamoyl-phosphate:L-aspartate carbamoyltransferase, EC 2.1.3.2
   L-Aspartate + Carbamoylphosphate -> 2 H+ + Phosphate + N-Carbamoyl-L-aspartate  (cytosol)
   Genes: MMP1104 or MMP1659

5. (S)-Dihydroorotate:(acceptor) oxidoreductase, EC 1.3.1.14, 1.3.99.11, 1.3.3.2
   NAD + S-Dihydroorotate <-> H+ + NADH + Orotate  (cytosol)
   Genes: MMP0439 and MMP0919

6. Orotidine-5'-phosphate:pyrophosphate phosphoribosyltransferase, EC 2.4.2.10
   PRPP + Orotate -> PPi + Orotidylic acid  (cytosol)
   Genes: MMP0079 or MMP1492

7. Orotidine-5'-phosphate carboxy-lyase, EC 4.1.1.23
   H+ + Orotidylic acid -> CO2 + UMP  (cytosol)
   Genes: MMP0602

Genes: MMP1104, MMP1659, MMP0602, MMP0680, MMP1009, MMP1589, MMP1013, MMP0079, MMP1492, MMP0439, MMP0919

Subsystem: De Novo Pyrimidine Synthesis